Pathway figure: A scheme depicting CpxR~P influence on the CsrA-Crp-RovM-RovA regulatory cascade
Paper: The Yersinia pseudotuberculosis Cpx envelope stress system contributes to transcriptional activation of rovM. Edvin J. Thanikkal, et al. Virulence. 2019;10(1):37-57. PMC6298763, F10
Possible Homo sapiens genes, matched automatically to the figure's text: SCARA3, MUC7, CRP

Caption: A scheme depicting CpxR~P influence on the CsrA-Crp-RovM-RovA regulatory cascade. The RovM-RovA regulatory pathway leading to the controlled production of several virulence determinants – including the Y. pseudotuberculosis adhesin invasin – is strictly controlled by cascade regulation at both the transcriptional and post-transcriptional levels in response to multiple environmental cues. The strongest influence on RovA production is through two opposing pathways. The first is an auto-amplification loop, which in turn is controlled by thermo-regulated proteolysis via the action of ClpXP and Lon proteases. The second is repression via RovM acting in concert with H-NS. RovM levels are principally controlled by an uncharacterised auto-activation loop and the prominent Csr and Crp pathways responsive to carbon and glucose availability. Additionally, we now show that the CpxR~P pathway responsive to extracytoplasmic (periplasmic) noxious stresses that is another critical player in this cascade regulation. Active CpxR~P isoform directly induces production of the RovM repressor, and also directly represses production of both RovA and invasin. By an uncharacterised mechanism active CpxR~P also negatively influences Csr output. Thus the net effect of CpxR~P is a significant downturn in RovA and invasin production, as well as other prominent virulence factors such as the Ysc-Yop T3SS (not shown here). In this context, it is interesting that the FliA sigma factor plays a role in the coordination of inverse regulation of invasin and the Ysc-Yop system (not shown). On this basis, a prediction would be that the regulatory events of CpxR~P and FliA are somehow connected. In the diagram, direct (filled line) or indirect (dotted line) induction events are indicated by a green arrow, while direct (filled line) or indirect (dotted line) repression events are indicated by a blunted red line.
